Staphylococcal gamma-hemolysin (Hlg), leukocidin (Luk), and Panton-Valentine leukocidin (PVL) are two-component and hetero-oligomeric pore-forming cytolytic toxins (or cytolysin)

Included in this SS is a gene encoding the IgG-binding protein SBI, always co-occurring with the hlg gene cluster. I have also included Alpha-haemolysin, just to give it a home.

Literature:
Assembly of Staphylococcus aureus gamma-hemolysin into a pore-forming ring-shaped complex on the surface of human erythrocytes. Sugawara N FEBS letters 1997 Jun 30, PMID 9237657

These are the curators' notes on the SEED subsystem Staphylococcus Two-component and Pore-forming Cytolysins.